4-amylcinnamoylanthranilic acid
Homo sapiens, Comparative Toxicogenomics Database, MeSH C085901

4-amylcinnamoylanthranilic acid results in decreased activity of protein:
- TRPM2 (PMID 30229906)

Interactions in context:
- 4-amylcinnamoylanthranilic acid inhibits the reaction [Eicosapentaenoic Acid promotes the reaction [Cisplatin results in increased activity of CASP3 protein]] (PMID 35395232)
- 4-amylcinnamoylanthranilic acid inhibits the reaction [Eicosapentaenoic Acid promotes the reaction [Cisplatin results in increased activity of CASP8 protein]] (PMID 35395232)
- 4-amylcinnamoylanthranilic acid inhibits the reaction [Eicosapentaenoic Acid promotes the reaction [Cisplatin results in increased activity of CASP9 protein]] (PMID 35395232)
- [4-amylcinnamoylanthranilic acid results in decreased activity of SLC13A2 protein] which results in decreased susceptibility to diethylene glycol metabolite (PMID 21856646)
- 4-amylcinnamoylanthranilic acid inhibits the reaction [Adenosine Diphosphate Ribose results in increased activity of TRPM2 protein] (PMID 18204483, 35395232)
- 4-amylcinnamoylanthranilic acid inhibits the reaction [Cisplatin promotes the reaction [Adenosine Diphosphate Ribose results in increased activity of TRPM2 protein]] (PMID 35395232)
- 4-amylcinnamoylanthranilic acid inhibits the reaction [Eicosapentaenoic Acid promotes the reaction [Adenosine Diphosphate Ribose results in increased activity of TRPM2 protein]] (PMID 35395232)
- 4-amylcinnamoylanthranilic acid inhibits the reaction [Eicosapentaenoic Acid promotes the reaction [Cisplatin promotes the reaction [Adenosine Diphosphate Ribose results in increased activity of TRPM2 protein]]] (PMID 35395232)

Effects on cell and tissue processes:
- 4-amylcinnamoylanthranilic acid inhibits the reaction [Eicosapentaenoic Acid promotes the reaction [Cisplatin results in increased apoptotic process]], in Brain, Cell Line, Tumor (PMID 35395232)
- 4-amylcinnamoylanthranilic acid inhibits the reaction [Eicosapentaenoic Acid promotes the reaction [Cisplatin results in decreased cellular metabolic process]], in Brain, Cell Line, Tumor (PMID 35395232)
- [4-amylcinnamoylanthranilic acid co-treated with 2,3-dimethylsuccinic acid] inhibits the reaction [[Sodium results in increased dicarboxylic acid transport] which results in increased uptake of diglycolic acid], in Kidney Tubules, Proximal, Cells, Cultured (PMID 36087010)
- 4-amylcinnamoylanthranilic acid inhibits the reaction [[Sodium results in increased dicarboxylic acid transport] which results in increased uptake of diglycolic acid], in Kidney Tubules, Proximal, Cells, Cultured (PMID 36087010)
- 4-amylcinnamoylanthranilic acid inhibits the reaction [1-Methyl-4-phenylpyridinium promotes the reaction [Hydrogen Peroxide results in increased inorganic cation import across plasma membrane]], in Neural Stem Cells, Cell Line, Tumor (PMID 27957685)
- 4-amylcinnamoylanthranilic acid inhibits the reaction [Hydrogen Peroxide results in increased inorganic cation import across plasma membrane], in Neural Stem Cells, Cell Line, Tumor (PMID 27957685)
- 4-amylcinnamoylanthranilic acid inhibits the reaction [Hydrogen Peroxide results in increased positive regulation of cell death], in Neural Stem Cells, Cell Line, Tumor, Mitochondria (PMID 30229906)
- 4-amylcinnamoylanthranilic acid inhibits the reaction [Hydrogen Peroxide results in increased positive regulation of cytosolic calcium ion concentration], in Neural Stem Cells, Cell Line, Tumor (PMID 27957685)
- 4-amylcinnamoylanthranilic acid inhibits the reaction [Eicosapentaenoic Acid promotes the reaction [[Cisplatin affects reactive oxygen species metabolic process] which results in increased abundance of Reactive Oxygen Species]], in Brain, Cell Line, Tumor, Cytoplasm (PMID 35395232)
- 4-amylcinnamoylanthranilic acid inhibits the reaction [Eicosapentaenoic Acid promotes the reaction [Cisplatin affects regulation of mitochondrial membrane potential]], in Brain, Cell Line, Tumor, Mitochondria (PMID 35395232)
- [4-amylcinnamoylanthranilic acid co-treated with 2,3-dimethylsuccinic acid] inhibits the reaction [[Sodium results in increased succinate import across plasma membrane] which results in increased uptake of Succinic Acid], in Kidney Tubules, Proximal, Cells, Cultured (PMID 36087010)
- 4-amylcinnamoylanthranilic acid inhibits the reaction [[Sodium results in increased succinate import across plasma membrane] which results in increased uptake of Succinic Acid], in Kidney Tubules, Proximal, Cells, Cultured (PMID 36087010)
